A KEGG ortholog group

## Pathways
* Neuroactive ligand-receptor interaction (map04080)

## Functional classification
* KEGG Orthology (KO) > Brite Hierarchies > Protein families: signaling and cellular processes > Cytokines and neuropeptides
* Cytokines and neuropeptides > Neuropeptides > GPCR binding

This ortholog is neuromedin S.
KEGG ortholog K25690
Symbol: NMS

## Genes in model organisms
* Homo sapiens (human): NMS
* Mus musculus (house mouse): Nms
* Rattus norvegicus (rat): Nms
* Danio rerio (zebrafish): nms

## References
* Mori K et al. Identification of neuromedin S and its possible role in the mammalian circadian oscillator system. EMBO J 24:325-35 (2005) doi:10.1038/sj.emboj.7600526
